Protoporphyrin-IX biosynthesis in Paenarthrobacter aurescens (strain TC1)

Class: Porphyrin-containing compound metabolism

Sub-pathway: 5-aminolevulinate from L-glutamyl-tRNA(Glu)
Step 1 of 2: Glutamyl-tRNA reductase, gene hemA (AAur_2756), UniProt A1R8A6, EC 1.2.1.70
  (S)-4-amino-5-oxopentanoate + tRNA(Glu) + NADP(+) = L-glutamyl-tRNA(Glu) + NADPH + H(+) [RHEA:12344]
  Evidence for the pathway: by sequence model
Step 2 of 2: Glutamate-1-semialdehyde 2,1-aminomutase, gene hemL (AAur_2747), UniProt A1R898, EC 5.4.3.8
  (S)-4-amino-5-oxopentanoate = 5-aminolevulinate [RHEA:14265]
  Cofactors: pyridoxal 5'-phosphate
  Location: Cytoplasm
  Evidence for the pathway: by sequence model
